Jasminine
KEGG compound C09985

## Properties
Formula: C11H12N2O3
Exact mass: 220.0848
Mol weight: 220.22

## Cross-references
CAS: 19634-30-1
PubChem: 12171
ChEBI: 6083
KNApSAcK: C00001980
NIKKAJI: J15.401F
